Model for regulating Reelin signaling at the level of Dab1
Regulation of Protein Tyrosine Kinase Signaling by Substrate Degradation during Brain Development. Lionel Arnaud, et al. Mol Cell Biol. 2003 Dec;23(24):9293-9302. PMC309695, F5

Model for regulating Reelin signaling at the level of Dab1. Reelin binds directly to ApoER2 and VLDLR on the surface of migrating neurons, which stimulates Dab1 tyrosine phosphorylation and SFK activation in a positive-feedback loop, and triggers activation of downstream components of the Reelin-signaling pathway. Reelin-induced tyrosine phosphorylation of Dab1 is a limited process affecting a restricted subpopulation of Dab1 molecules, implying the presence of a limiting factor (represented as a box). Dab1 is primed for tyrosine phosphorylation by one or more serine/threonine phosphorylations (likely on serine) that are Reelin independent. Tyrosine-phosphorylated Dab1 is removed from the system by degradation via the ubiquitin-proteasome pathway, resulting in down-regulation and ultimately termination of Reelin signal transduction.

Automatic matches of the figure's words to Homo sapiens gene names (unchecked): LRP8, DAB1, VLDLR
